MNXR183544: reaction in the MetaNetX namespace

Reaction: 5'-deoxyadenosine + 2 H(+) + L-methionine + 13(1)-Oxo-Mg-protoporphyrin IX 13-monomethyl ester = S-adenosyl-L-methionine + 13(1)-Hydroxy-Mg-protoporphyrin IX 13-monomethyl ester
Mass and charge balanced.

The same reaction in each source database:
- ModelSEED rxn40559: S-Adenosyl-L-methionine + 13(1)-Hydroxy-Mg-protoporphyrin IX 13-monomethyl ester = L-Methionine + 2 H+ + 5'-Deoxyadenosine + 13(1)-Oxo-Mg-protoporphyrin IX 13-monomethyl ester
